Organism: Escherichia coli (strain SE11)

Sub-pathway: GMP from guanine
Step 1 of 1: Xanthine-guanine phosphoribosyltransferase, gene gpt (ECSE_0258), UniProt B6I018, EC 2.4.2.-, 2.4.2.22
  guanine + 5-phospho-alpha-D-ribose 1-diphosphate => GMP + diphosphate [RHEA:25424]
  xanthine + 5-phospho-alpha-D-ribose 1-diphosphate => XMP + diphosphate [RHEA:10800]
  hypoxanthine + 5-phospho-alpha-D-ribose 1-diphosphate => IMP + diphosphate [RHEA:17973]
  Cofactors: Mg(2+)
  Location: Cell inner membrane; Peripheral membrane protein
  Evidence for the pathway: by sequence model

Pathway: GMP biosynthesis via salvage pathway (purine metabolism) in Escherichia coli (strain SE11).
